Organism: Homo sapiens

Regulation collected from pathway and interaction resources:
UBE2K (Ubiquitin-conjugating enzyme E2 K) acts on [this gene product] [ACSN, HINT, HPRD, Lit-BM-17, REACH, SPIKE; PMID 10721693, 10722742, 12820959, 15147722, 15169778, 15340381, 18006823, 19440234, 19459846, 15280377, 23933584, 10634809, 26412148, 16713569]
CSNK1A1 (Casein kinase I isoform alpha) activates [this gene product] [Cui2007, HPRD, HPRD-phos, NCI-PID, PhosphoPoint, PhosphoSite, SIGNOR, SPIKE, Sparser, Wang, iPTMnet, phosphoELM; PMID 11875057, 9765199, 10606744, 10673501, 10747897, 10951572, 11551930, 11709713, 11883897, 10734067, 20041275, 29793495, 18246126]
CSNK2B (Casein kinase II subunit beta) activates [this gene product] [HINT, HPRD, HPRD-phos, PhosphoSite, SPIKE, Wang, iPTMnet, phosphoELM; PMID 12393879, 12628923, 21675959, 22653443, 10747897, 10951572, 11709713, 11883897, 10214938, 10606744, 10673501, 11551930, 16713569]
DAXX (Death domain-associated protein 6) activates [this gene product] [DIP, HINT, HPRD, IntAct, KEGG, Lit-BM-17, REACH, SPIKE, Wang; PMID 21134643, 12482984, 12954772, 15339933, 15364927, 16845383, 27626385, 25241761, 35512704, 21482821, 23038753, 28107201, 16713569]
GSK3B (Glycogen synthase kinase-3 beta) activates (majority of sources) or inhibits [this gene product] [ELM, HINT, HPRD, HPRD-phos, IntAct, Lit-BM-17, NCI-PID, NetworKIN, PhosphoPoint, PhosphoSite, REACH, RLIMS-P, SIGNOR, SPIKE, Wang, iPTMnet, phosphoELM; PMID 11483158, 14744935, 12064478, 12048243, 21900206, 11709713, 16552184, 17570479, 9372954, 21929745, 23840442, 28569794, 16713569]
UBE2A (Ubiquitin-conjugating enzyme E2 A) acts on [this gene product] [ACSN, DIP, HPRD, Lit-BM-17, SPIKE, Wang; PMID 10721693, 10722742, 12820959, 15147722, 15169778, 15340381, 18006823, 19440234, 19459846, 12640129, 22083959, 24506068, 16713569]
CSNK2A2 (Casein kinase II subunit alpha') activates [this gene product] [HINT, PhosphoPoint, PhosphoSite, Wang; PMID 12393879, 22653443, 34591612, 34591642, 35271311, 10348343, 10747897, 1088347, 10884347, 16083285, 16552184, 9315650]
TP53BP2 (Apoptosis-stimulating of p53 protein 2) activates [this gene product] [DIP, HINT, HPRD, IntAct, Lit-BM-17, SIGNOR, SPIKE, Wang; PMID 18275817, 8016121, 8668206, 8875926, 14985081, 19246451, 21513714, 25502805, 31515488, 11839776, 16139958, 16713569]
GRK2 (G protein-coupled receptor kinase 2) activates [this gene product] [PhosphoNetworks, PhosphoSite, REACH, Wang; PMID 10933801, 11409876, 14729628, 15053879, 15116093, 18952844, 20124405, 20473327, 23723076, 29988038, 33256128]
MAPK11 (Mitogen-activated protein kinase 11) activates [this gene product] [ACSN, NCI-PID, SIGNOR, SPIKE, Wang; PMID 11274345, 15140942, 15187187, 16393692, 19436832, 20506250, 21614932, 10212189, 10747897, 17254968, 17145710]
PIN1 (Peptidyl-prolyl cis-trans isomerase NIMA-interacting 1) activates [this gene product] [DOMINO, ELM, HINT, HPRD, IntAct, LMPID, Lit-BM-17, REACH, SPIKE, Sparser, Wang; PMID 12397361, 12388558, 12397362, 17906639, 21741598, 22011578, 21900206, 24982848, 30534074, 32195254, 16713569]
UBE2D2 (Ubiquitin-conjugating enzyme E2 D2) acts on [this gene product] [ACSN, HINT; PMID 10721693, 10722742, 12820959, 15147722, 15169778, 15340381, 18006823, 19440234, 19459846, 15280377, 35048531]
UBE2N (Ubiquitin-conjugating enzyme E2 N) acts on [this gene product] [ACSN, HINT; PMID 10721693, 10722742, 12820959, 15147722, 15169778, 15340381, 18006823, 19440234, 19459846, 17000756, 19651615]
BCL2L1 (Bcl-2-like protein 1) inhibits [this gene product] [BioGRID, Cui2007, DIP, HINT, HPRD, IntAct, Lit-BM-17, SPIKE, Wang; PMID 24474649, 24814347, 12667443, 14963330, 16151013, 20837658, 30683842, 21900206, 26556313, 16713569]
CDKN2A (Tumor suppressor ARF) inhibits (majority of sources) or activates [this gene product] [ACSN, DIP, HINT, InnateDB, IntAct, Wang; PMID 15856024, 15989956, 17158541, 19590512, 19960022, 12640129, 9724636, 10706102, 22653443, 12740913]
CDKN2A (Cyclin-dependent kinase inhibitor 2A) inhibits (majority of sources) or activates [this gene product] [ACSN, DIP, HINT, InnateDB, IntAct, Wang; PMID 15856024, 15989956, 17158541, 19590512, 19960022, 12640129, 9724636, 10706102, 22653443, 12740913]
ABL1 (Tyrosine-protein kinase ABL1) acts on [this gene product] [ACSN, BioGRID, HPRD, InnateDB, PhosphoPoint, SPIKE; PMID 15459660, 19788416, 21051857, 21199784, 21435002, 10629029, 10713716, 17992189, 16713569]
BLM (RecQ-like DNA helicase BLM) activates [this gene product] [HINT, HPRD, Lit-BM-17, SPIKE, Sparser; PMID 11399766, 11781842, 12080066, 15806145, 22653443, 15364958, 24239288, 33312337, 16713569]
CSNK1A1L (Casein kinase I isoform alpha-like) acts on [this gene product] [PhosphoPoint, PhosphoSite, RLIMS-P; PMID 10606744, 10673501, 10747897, 10951572, 11551930, 11709713, 11883897, 10734067, 18246126]
CSNK1E (Casein kinase I isoform epsilon) activates [this gene product] [NCI-PID, PhosphoPoint, PhosphoSite, SPIKE, Wang; PMID 10606744, 10673501, 10747897, 10951572, 11551930, 11709713, 11883897, 10734067, 16713569]
HSP90AA1 (Heat shock protein HSP 90-alpha) inhibits [this gene product] [BioGRID, DIP, HINT, HPRD, SPIKE, Wang; PMID 10557093, 11507088, 12427754, 21460846, 11707401, 15001357, 15358769, 30911017, 16713569]
IKBKB (Inhibitor of nuclear factor kappa-B kinase subunit beta) activates [this gene product] [HINT, InnateDB, IntAct, REACH, RLIMS-P, SIGNOR, SPIKE, Sparser, iPTMnet; PMID 19196987, 19883646, 35512704, 22017429, 22435559, 22953243, 26843984, 30478303, 31632280]
MAPK13 (Mitogen-activated protein kinase 13) activates [this gene product] [ACSN, SIGNOR, Sparser, Wang, iPTMnet; PMID 11274345, 15140942, 15187187, 16393692, 19436832, 20506250, 21614932, 10581258, 24818748]
MAPKAPK5 (MAP kinase-activated protein kinase 5) activates [this gene product] [HPRD, PhosphoSite, REACH, SIGNOR, SPIKE, Sparser, Wang, dbPTM, iPTMnet, phosphoELM; PMID 17254968, 17624785, 19230643, 20849292, 23685072, 24818748, 26295581, 18568040, 17145710]
S100A4 (Protein S100-A4) activates [this gene product] [BioGRID, HINT, HPRD, IntAct, Lit-BM-17, SPIKE, Wang; PMID 11527429, 11278647, 19740107, 20591429, 12942774, 15116098, 23752197, 31837246, 20070253]
STK11 (Serine/threonine-protein kinase STK11) activates [this gene product] [BioGRID, HINT, HPRD, IntAct, PhosphoPoint, PhosphoSite, REACH, SIGNOR, SPIKE, Sparser, Wang, iPTMnet, phosphoELM; PMID 11430832, 33961781, 35512704, 17108107, 20100570, 20815019, 26459766, 34869377, 16713569]
UBE2D1 (Ubiquitin-conjugating enzyme E2 D1) activates [this gene product] [ACSN, Wang; PMID 10721693, 10722742, 12820959, 15147722, 15169778, 15340381, 18006823, 19440234, 19459846]
CSNK1G1 (Casein kinase I isoform gamma-1) activates [this gene product] [NCI-PID, PhosphoPoint, PhosphoSite, Wang; PMID 10606744, 10673501, 10747897, 10951572, 11551930, 11709713, 11883897, 10734067]
CSNK1G2 (Casein kinase I isoform gamma-2) activates [this gene product] [HPRD, NCI-PID, PhosphoPoint, PhosphoSite, Wang, phosphoELM; PMID 10606744, 10673501, 10747897, 10951572, 11551930, 11709713, 11883897, 10734067]
CSNK1G3 (Casein kinase I isoform gamma-3) activates [this gene product] [NCI-PID, PhosphoPoint, PhosphoSite, Wang; PMID 10606744, 10673501, 10747897, 10951572, 11551930, 11709713, 11883897, 10734067]
MAPK12 (Mitogen-activated protein kinase 12) activates [this gene product] [ACSN, PhosphoSite, Sparser, Wang; PMID 11274345, 15140942, 15187187, 16393692, 19436832, 20506250, 21614932, 24818748]
PIAS1 (E3 SUMO-protein ligase PIAS1) activates [this gene product] [BioGRID, HINT, HPRD, Lit-BM-17, SPIKE, Wang; PMID 15133049, 10380882, 11583632, 11867732, 20805487, 11788578, 25241761, 16713569]
PPM1D (Protein phosphatase 1D) activates (majority of sources) or inhibits [this gene product] [DEPOD, HPRD, REACH, SIGNOR, SPIKE, Sparser; PMID 15870257, 17936559, 23386996, 23666059, 27764791, 28903382, 31452770, 18265945]
PRKCA (Protein kinase C alpha type) activates [this gene product] [HPRD, PhosphoPoint, PhosphoSite, SIGNOR, SPIKE, iPTMnet, phosphoELM; PMID 1454855, 9571186, 9935181, 9315650, 15659650, 18812399, 19933256, 16713569]
TOPORS (E3 ubiquitin-protein ligase Topors) inhibits (majority of sources) or activates [this gene product] [BioGRID, HINT, HPRD, Lit-BM-17, SIGNOR, SPIKE, Wang; PMID 11842245, 15247280, 16122737, 17290218, 17803295, 10415337, 19473992, 16713569]
TP53INP1 (Tumor protein p53-inducible nuclear protein 1) acts on [this gene product] [BioGRID, HINT, HPRD, REACH, RLIMS-P, SPIKE, Sparser; PMID 11511362, 12851404, 23717325, 24952595, 25086243, 28208785, 29329575, 16713569]
AURKB (Aurora kinase B) inhibits [this gene product] [PhosphoSite, RLIMS-P, SIGNOR, Sparser, dbPTM, iPTMnet, phosphoELM; PMID 15469940, 20847049, 22611192, 27496712, 32873634, 20959462, 27933271]
COP1 (E3 ubiquitin-protein ligase COP1) inhibits [this gene product] [BioGRID, HINT, HPRD, IntAct, SPIKE; PMID 23736031, 15103385, 21625211, 29379285, 36650277, 15492238, 16713569]
HIF1A (Hypoxia-inducible factor 1-alpha) activates [this gene product] [BioGRID, HINT, HPRD, SPIKE, Wang; PMID 12124396, 15629713, 11593383, 31467278, 9537326, 16882692, 16713569]
NPM1 (Nucleophosmin) inhibits [this gene product] [BioGRID, HINT, HPRD, IntAct, Lit-BM-17, SPIKE, Wang; PMID 15310764, 16376884, 12080348, 15082766, 15144954, 16740634, 23443559]
PARP1 (Poly [ADP-ribose] polymerase 1) activates [this gene product] [BioGRID, DIP, HINT, HPRD, IntAct, Lit-BM-17, SIGNOR, SPIKE; PMID 12898523, 9565608, 9312059, 14627987, 15044383, 17891139, 16713569]
SETD7 (Histone-lysine N-methyltransferase SETD7) activates [this gene product] [DIP, HINT, HPRD, IntAct, Lit-BM-17, SPIKE, Wang, dbPTM; PMID 16415881, 17108971, 17805299, 21245319, 15525938, 29384474, 21988832]
SOCS1 (Suppressor of cytokine signaling 1) acts on [this gene product] [BioGRID, HINT, REACH, Sparser; PMID 27236107, 20005840, 31101761, 20622265, 26811119, 26841929, 29081404]
TAF1 (Transcription initiation factor TFIID subunit 1) inhibits (majority of sources) or activates [this gene product] [HPRD, PhosphoPoint, PhosphoSite, REACH, RLIMS-P, SIGNOR, SPIKE, Sparser, Wang, dbPTM, iPTMnet, phosphoELM; PMID 15053879, 24289924, 28673515, 29556568, 34315458, 16713569, 20124405]
TWIST1 (Twist-related protein 1) activates [this gene product] [ACSN, HINT, IntAct, SPIKE; PMID 15140942, 15574337, 15640618, 19336515, 18504427, 22975381, 25402006]
ATF3 (Cyclic AMP-dependent transcription factor ATF-3) inhibits [this gene product] [HINT, HPRD, Lit-BM-17, SPIKE; PMID 11792711, 15933712, 24554706, 31796886, 16169070, 16713569]
BCL2 (Apoptosis regulator Bcl-2) inhibits [this gene product] [HINT, HPRD, KEGG, SPIKE, Wang; PMID 12667443, 16443602, 19521340, 23316052, 30683842, 37463921]
COPS5 (COP9 signalosome complex subunit 5) acts on [this gene product] [BioGRID, HINT, HPRD, Lit-BM-17, REACH, Sparser; PMID 16936264, 28539160, 11285227, 17879958, 16624822, 34822460]
E2F1 (Transcription factor E2F1) activates [this gene product] [ACSN, HINT, HPRD, InnateDB, REACH, SPIKE, Wang; PMID 12625370, 16037820, 8557038, 11739724, 22480684, 12902982]
HUWE1 (E3 ubiquitin-protein ligase HUWE1) inhibits [this gene product] [ACSN, HPRD, SIGNOR, SPIKE; PMID 15989956, 19590512, 19960022, 31905981, 19918835, 17145710]
KAT5 (Histone acetyltransferase KAT5) activates [this gene product] [BioGRID, HINT, HPRD, SPIKE, Wang; PMID 15310756, 18280244, 17189186, 18485870, 16601686, 17188038]
LRRK2 (Leucine-rich repeat serine/threonine-protein kinase 2) acts on [this gene product] [PhosphoSite, REACH, RLIMS-P, Sparser, iPTMnet; PMID 19819244, 26384650, 27914807, 9315650, 9571186, 30022868]
NDN (Necdin) inhibits [this gene product] [HINT, HPRD, Lit-BM-17, SPIKE, Wang; PMID 10347180, 26871637, 34591642, 23785149, 24722188, 16713569]
SMG1 (Serine/threonine-protein kinase SMG1) activates [this gene product] [HPRD, PhosphoPoint, PhosphoSite, REACH, RLIMS-P, SIGNOR, SPIKE, Sparser, iPTMnet, phosphoELM; PMID 15175154, 15279777, 18332866, 18679436, 21701263, 28749708]
SMYD2 (N-lysine methyltransferase SMYD2) inhibits [this gene product] [DIP, HINT, HPRD, IntAct, SPIKE, Wang, dbPTM; PMID 17805299, 21782458, 17108971, 21880715, 25609649, 18065756]
APEX1 (DNA repair nuclease/redox regulator APEX1) activates [this gene product] [BioGRID, HPRD, SPIKE; PMID 9119221, 18786561, 19180539, 19737086, 16713569]
DDX5 (Probable ATP-dependent RNA helicase DDX5) activates (majority of sources) or inhibits [this gene product] [HINT, HPRD, IntAct, SIGNOR, SPIKE, Wang; PMID 15660129, 20818423, 24219989, 19626115, 20876186]
E4F1 (Transcription factor E4F1) activates [this gene product] [HPRD, HPRD-phos, Lit-BM-17, SIGNOR, SPIKE, Wang; PMID 17110336, 10644996, 12446718, 16652157, 16713569]
EGR1 (Early growth response protein 1) activates [this gene product] [HINT, HPRD, InnateDB, SPIKE; PMID 11251186, 14744935, 15225550, 12384981, 16713569]
ERCC6 (Chimeric ERCC6-PGBD3 protein) inhibits [this gene product] [HINT, HPRD, SPIKE; PMID 10882116, 7663514, 18784753, 19221478, 16713569]
ERCC6 (DNA excision repair protein ERCC-6) inhibits [this gene product] [HINT, HPRD, SPIKE; PMID 10882116, 7663514, 18784753, 19221478, 16713569]
GRK5 (G protein-coupled receptor kinase 5) inhibits [this gene product] [HPRD, PhosphoSite, REACH, RLIMS-P, SIGNOR, Sparser, dbPTM, iPTMnet, phosphoELM; PMID 20124405, 26029824, 26226012, 27326393, 15053879]
GSK3A (Glycogen synthase kinase-3 alpha) acts on [this gene product] [PhosphoPoint, PhosphoSite; PMID 11483158, 11709713, 12064478, 16552184, 9372954]
HDAC2 (Histone deacetylase 2) acts on [this gene product] [HINT, HPRD, REACH; PMID 17805299, 20190809, 10777477, 24952595, 30868056]
HMGB1 (High mobility group protein B1) activates [this gene product] [DIP, HINT, HPRD, IntAct, Lit-BM-17, SPIKE, Wang; PMID 23063560, 9472015, 11106654, 11748221, 16713569]
IFI16 (Gamma-interferon-inducible protein 16) activates [this gene product] [BioGRID, DIP, HINT, HPRD, InnateDB, IntAct, REACH, SPIKE, Wang; PMID 11146555, 21397192, 21573174, 27063514, 16713569]
KDM1A (Lysine-specific histone demethylase 1A) inhibits [this gene product] [DIP, HINT, InnateDB, IntAct, SPIKE; PMID 17805299, 18573881, 22653443, 26334721, 19381457]
MTOR (Serine/threonine-protein kinase mTOR) acts on [this gene product] [REACH, RLIMS-P, SPIKE, Sparser; PMID 11602639, 14993250, 15214962, 26247731, 19619545]
PHB1 (Prohibitin 1) activates [this gene product] [HINT, HPRD, IntAct, SPIKE, Wang; PMID 14500729, 20134482, 16319068, 24380853, 16713569]
PLK1 (Serine/threonine-protein kinase PLK1) inhibits [this gene product] [DOMINO, HINT, HPRD, IntAct, Lit-BM-17, RLIMS-P, SPIKE, Wang; PMID 16753148, 15024021, 19833129, 22653443, 23948487]
PPP2CA (Serine/threonine-protein phosphatase 2A catalytic subunit alpha isoform) activates (majority of sources) or inhibits [this gene product] [DEPOD, HPRD, SIGNOR, SPIKE; PMID 14712210, 17245430, 1848668, 12556559, 16713569]
PRKCD (Protein kinase C delta type) activates [this gene product] [HPRD, IntAct, NCI-PID, PhosphoSite, REACH, RLIMS-P, SIGNOR, Wang, iPTMnet, phosphoELM; PMID 16377624, 16314418, 17906639, 24212628, 27130668]
TTK (Dual specificity protein kinase TTK) activates [this gene product] [HPRD, PhosphoSite, REACH, SIGNOR, Sparser, iPTMnet, phosphoELM; PMID 19332559, 22852086, 23700430, 23948487, 27885363]
WRN (Bifunctional 3'-5' exonuclease/ATP-dependent helicase WRN) activates [this gene product] [BioGRID, HINT, HPRD, IntAct, Lit-BM-17, SPIKE, Wang; PMID 11427532, 12080066, 15735006, 11399766, 16713569]
WT1 (Wilms tumor protein) inhibits [this gene product] [BioGRID, HINT, HPRD, SPIKE, Wang; PMID 8389468, 25601757, 9556563, 10744705, 16713569]
YY1 (Transcriptional repressor protein YY1) activates [this gene product] [BioGRID, HINT, Wang; PMID 22440256, 15210108, 15295102, 18026119, 25402006]
ATM+NBN complex activates [this gene product] [SPIKE; PMID 18319725, 9733514, 9733515, 9843217]
CCNA2 (Cyclin-A2) activates [this gene product] [HINT, HPRD, LMPID, RLIMS-P, SPIKE, Wang; PMID 10884347, 12501191, 14640983, 16713569]
CDC25C (M-phase inducer phosphatase 3) acts on [this gene product] [HPRD, HPRD-phos, REACH, SPIKE; PMID 16753148, 10853038, 32226725, 16713569]
GNL3 (Guanine nucleotide-binding protein-like 3) inhibits (majority of sources) or activates [this gene product] [HINT, HPRD, SPIKE, Wang; PMID 12464630, 19033382, 20664182, 16713569]
HNRNPK (Heterogeneous nuclear ribonucleoprotein K) activates [this gene product] [HINT, InnateDB, SPIKE, Wang; PMID 21821029, 23092970, 16360036, 18472002]
HSPB1 (Heat shock protein beta-1) inhibits [this gene product] [HINT, HPRD, IntAct, Lit-BM-17, SPIKE, Wang; PMID 17184779, 16169070, 25241761, 16713569]
JUN (Transcription factor Jun) inhibits [this gene product] [HINT, REACH, Wang; PMID 25609649, 31182485, 34822460, 8995526]
KAT8 (Histone acetyltransferase KAT8) activates [this gene product] [BioGRID, HINT, SPIKE, Wang, iPTMnet; PMID 17189187, 15960975, 16601686, 19854137]
MAPK10 (Mitogen-activated protein kinase 10) activates [this gene product] [Cui2007, HPRD, PhosphoPoint, PhosphoSite, REACH, SIGNOR, SPIKE, Sparser, Wang, iPTMnet, phosphoELM; PMID 9393873, 32751228, 14699954, 16713569]
MED1 (Mediator of RNA polymerase II transcription subunit 1) inhibits [this gene product] [BioGRID, DIP, HINT, HPRD, SPIKE, Wang; PMID 11118038, 9444950, 15848166, 16713569]
NFYB (Nuclear transcription factor Y subunit beta) acts on [this gene product] [HINT, HPRD, REACH, SPIKE; PMID 16959611, 23734815, 18187512, 17145710]
OTUB1 (Ubiquitin thioesterase OTUB1) activates [this gene product] [HINT, IntAct, SIGNOR, Sparser; PMID 22124327, 27561390, 31737118, 34785775]
PPP1CA (Serine/threonine-protein phosphatase PP1-alpha catalytic subunit) inhibits [this gene product] [DEPOD, HPRD, SIGNOR, SPIKE; PMID 15178317, 16501611, 15231748, 16713569]
PPP1CC (Serine/threonine-protein phosphatase PP1-gamma catalytic subunit) inhibits [this gene product] [DEPOD, HPRD, Lit-BM-17, SIGNOR, SPIKE; PMID 15178317, 16501611, 17274640, 17145710]
PTEN (Phosphatidylinositol 3,4,5-trisphosphate 3-phosphatase and dual-specificity protein phosphatase PTEN) acts on [this gene product] [BioGRID, HPRD, KEGG, REACH, SPIKE; PMID 18339852, 12620407, 29033320, 16713569]
PTK2 (Focal adhesion kinase 1) acts on [this gene product] [HINT, HPRD, IntAct, Lit-BM-17, PhosphoPoint, RLIMS-P, SPIKE; PMID 15855171, 18206965, 19857493, 25241761]
RPS6KA3 (Ribosomal protein S6 kinase alpha-3) activates [this gene product] [REACH, RLIMS-P, SIGNOR, iPTMnet, phosphoELM; PMID 10446957, 11875057, 15867353, 24086335]
SMARCA4 (SWI/SNF-related matrix-associated actin-dependent regulator of chromatin subfamily A member 4) inhibits [this gene product] [BioGRID, HINT, HPRD, Wang; PMID 33476981, 11950834, 18303029, 19448667]
TP53RK (EKC/KEOPS complex subunit TP53RK) activates [this gene product] [HPRD, PhosphoPoint, PhosphoSite, REACH, RLIMS-P, Reactome, SIGNOR, iPTMnet, phosphoELM; PMID 11546806, 12914926, 16600182, 17712528]
TP73 (Tumor protein p73) inhibits [this gene product] [BioGRID, HINT, HPRD, KEGG; PMID 21508668, 9891077, 11238924, 9802988]
XPO1 (Exportin-1) inhibits [this gene product] [HINT, SIGNOR, SPIKE; PMID 17268548, 18952844, 23825024, 17891139]
BBC3 (Bcl-2-binding component 3, isoforms 1/2) activates [this gene product] [HINT, Wang; PMID 16990795, 18443131, 33631672]
BBC3 (Bcl-2-binding component 3, isoforms 3/4) activates [this gene product] [HINT, Wang; PMID 16990795, 18443131, 33631672]
BCR (Breakpoint cluster region protein) acts on [this gene product] [HPRD, Lit-BM-17, PhosphoPoint, SPIKE; PMID 16169070, 25241761, 16713569]
BRD7 (Bromodomain-containing protein 7) acts on [this gene product] [HINT, IntAct, Lit-BM-17, REACH; PMID 20228809, 20660729, 32863216]
CCNG1 (Cyclin-G1) activates [this gene product] [BioGRID, HPRD, SPIKE, Wang; PMID 12642871, 12556559, 16713569]
CHUK (Inhibitor of nuclear factor kappa-B kinase subunit alpha) acts on [this gene product] [HPRD, PhosphoPoint, REACH, SPIKE; PMID 11805286, 23343355, 16713569]
CREB1 (Cyclic AMP-responsive element-binding protein 1) activates [this gene product] [BioGRID, Lit-BM-17, Wang; PMID 21295542, 16611888, 25241761]
DUSP26 (Dual specificity protein phosphatase 26) inhibits [this gene product] [DEPOD, IntAct, REACH, SIGNOR, Sparser; PMID 20562916, 23996700, 27764791]
DYRK1A (Dual specificity tyrosine-phosphorylation-regulated kinase 1A) activates [this gene product] [HPRD, PhosphoSite, REACH, RLIMS-P, SIGNOR, Sparser, iPTMnet, phosphoELM; PMID 20696760, 24901999, 28167836]
ELAVL1 (ELAV-like protein 1) activates [this gene product] [SPIKE, Wang; PMID 12963828, 18519672, 18680106]
FBXO11 (F-box only protein 11) inhibits [this gene product] [HINT, HPRD, HPRD-phos, IntAct, SIGNOR, SPIKE, Wang; PMID 17098746, 35437704, 17145710]
HSPA1A (Heat shock 70 kDa protein 1A) inhibits [this gene product] [HPRD, MPPI, SPIKE, Wang; PMID 7811761, 8729618, 16713569]
ING1 (Inhibitor of growth protein 1) activates [this gene product] [BioGRID, HPRD, SPIKE, Wang; PMID 9440695, 12208736, 16713569]
MNAT1 (CDK-activating kinase assembly factor MAT1) inhibits [this gene product] [HINT, HPRD, SIGNOR, SPIKE; PMID 30477538, 9372954, 16713569]
MSL2 (E3 ubiquitin-protein ligase MSL2) inhibits [this gene product] [HINT, SIGNOR, SPIKE; PMID 19033443, 27249653, 19788416]
MYCN (N-myc proto-oncogene protein) activates [this gene product] [REACH, SPIKE; PMID 24952595, 26068589, 20145147]
NUMB (Protein numb homolog) activates [this gene product] [BioGRID, DIP, IntAct, SIGNOR, Wang; PMID 23881403, 18172499, 18492217]
PLK2 (Serine/threonine-protein kinase PLK2) activates [this gene product] [REACH, SIGNOR, Sparser; PMID 28390900, 30577483, 29448085]
PPP2CA+PPP2R5A+PTPA complex activates (majority of sources) or inhibits [this gene product] [SPIKE; PMID 17245430, 19139122, 21460856]
PPP2CB (Serine/threonine-protein phosphatase 2A catalytic subunit beta isoform) activates [this gene product] [DEPOD, SIGNOR; PMID 14712210, 17245430, 1848668]
PPP2R5C (Serine/threonine-protein phosphatase 2A 56 kDa regulatory subunit gamma isoform) activates [this gene product] [HINT, IntAct, Lit-BM-17, SIGNOR, SPIKE; PMID 17245430, 21460856, 25241761]
PTTG1 (Securin) inhibits (majority of sources) or activates [this gene product] [HINT, HPRD, KEGG, SPIKE, Wang; PMID 12355087, 19117984, 16713569]
RB1 (Retinoblastoma-associated protein) activates [this gene product] [HINT, Wang; PMID 20871633, 34591642, 8083962]
RRM2B (Ribonucleoside-diphosphate reductase subunit M2 B) activates [this gene product] [DIP, HINT, HPRD, SPIKE, Wang; PMID 12615712, 19015526, 16713569]
SMG7 (Nonsense-mediated mRNA decay factor SMG7) acts on [this gene product] [HINT, REACH; PMID 22653443, 27462439, 31511540]
STK4 (Serine/threonine-protein kinase 4) acts on [this gene product] [HPRD, PhosphoPoint, SPIKE; PMID 12384512, 12942774, 16713569]
UBE4B (Ubiquitin conjugation factor E4 B) inhibits [this gene product] [HINT, REACH, SIGNOR; PMID 21317885, 36865087, 26673821]
USP10 (Ubiquitin carboxyl-terminal hydrolase 10) activates [this gene product] [HINT, SIGNOR; PMID 20096447, 24998844, 21962518]
WRAP53 (Telomerase Cajal body protein 1) activates [this gene product] [SPIKE; PMID 19250907, 19571673, 19918835]
ACTL6A+ACTL6B+ARID1A+ARID1B+ARID2+PBRM1+SMARCA2+SMARCA4+SMARCB1+SMARCC1+SMARCC2+SMARCD1+SMARCD2+SMARCD3+SMARCE1 complex activates [this gene product] [SPIKE; PMID 11950834, 19234488]
AR (Androgen receptor) acts on [this gene product] [REACH, SPIKE; PMID 29383186, 19481544]
AXIN1 (Axin-1) activates [this gene product] [HINT, Wang; PMID 21057547, 23826318]
BMX (Cytoplasmic tyrosine-protein kinase BMX) acts on [this gene product] [PhosphoPoint, SPIKE; PMID 16186805, 17145710]
C10orf90 ((E2-independent) E3 ubiquitin-conjugating enzyme FATS) activates [this gene product] [BioGRID, HINT, SIGNOR; PMID 26223354, 24240685]
CCNA2+CDK2 complex activates [this gene product] [SIGNOR; PMID 10884347, 14640983]
CCNH+CDK7+MNAT1 complex activates [this gene product] [SIGNOR; PMID 9315650, 9372954]
CDC14A (Dual specificity protein phosphatase CDC14A) inhibits [this gene product] [DEPOD, HPRD, HPRD-phos, Lit-BM-17, SIGNOR, SPIKE; PMID 10644693, 16713569]
CDC14B (Dual specificity protein phosphatase CDC14B) inhibits [this gene product] [DEPOD, HPRD, HPRD-phos, SIGNOR, SPIKE; PMID 10644693, 16713569]
COPS4 (COP9 signalosome complex subunit 4) acts on [this gene product] [HPRD, Sparser; PMID 11285227, 21850036]
EHMT1 (Histone-lysine N-methyltransferase EHMT1) acts on [this gene product] [HINT, dbPTM; PMID 20118233, 20588255]
FBXO42 (F-box only protein 42) inhibits [this gene product] [HINT, Wang; PMID 19509332, 21127074]
HDAC8 (Histone deacetylase 8) inhibits [this gene product] [SIGNOR, SPIKE; PMID 26387755, 17721440]
HIPK1 (Homeodomain-interacting protein kinase 1) acts on [this gene product] [HPRD, Lit-BM-17, PhosphoPoint, SPIKE; PMID 12702766, 16713569]
HIPK3 (Homeodomain-interacting protein kinase 3) activates [this gene product] [KEGG, Lit-BM-17; PMID 10961991, 23602568]
HIPK4 (Homeodomain-interacting protein kinase 4) activates [this gene product] [Sparser, Wang, dbPTM; PMID 18022393, 20508833]
HNRNPUL1 (Heterogeneous nuclear ribonucleoprotein U-like protein 1) inhibits [this gene product] [HINT, HPRD, IntAct, SPIKE, Wang; PMID 15907477, 22653443]
ING5 (Inhibitor of growth protein 5) activates [this gene product] [HPRD, SPIKE, Wang; PMID 12750254, 16713569]
KAT6A (Histone acetyltransferase KAT6A) activates [this gene product] [HINT, SIGNOR; PMID 19001415, 23431171]
KMT5A (N-lysine methyltransferase KMT5A) activates [this gene product] [Wang, dbPTM; PMID 17707234, 20870725]
LTC4S (Leukotriene C4 synthase) activates [this gene product] [SignaLink3; PMID 18758483, 23331499]
MAPKAPK2 (MAP kinase-activated protein kinase 2) acts on [this gene product] [HPRD, PhosphoSite, REACH, Sparser, iPTMnet, phosphoELM; PMID 15629715, 22828869]
MELK (Maternal embryonic leucine zipper kinase) acts on [this gene product] [REACH, Sparser, iPTMnet; PMID 25852826, 30031762]
MTA2 (Metastasis-associated protein MTA2) inhibits [this gene product] [HINT, HPRD, SPIKE, Wang; PMID 11099047, 12920132]
NEK10 (Serine/threonine-protein kinase Nek10) activates [this gene product] [REACH, SIGNOR, Sparser; PMID 32561851, 33673578]
NFIA (Nuclear factor 1 A-type) acts on [this gene product] [SPIKE; PMID 12145335, 8816507]
NOC2L (Nucleolar complex protein 2 homolog) acts on [this gene product] [IntAct, REACH; PMID 16322561, 28147341]
NR3C1 (Glucocorticoid receptor) inhibits [this gene product] [BioGRID, HPRD, SPIKE, Wang; PMID 11080152, 16713569]
NR4A1 (Nuclear receptor subfamily 4immunitygroup A member 1) inhibits [this gene product] [BioGRID, HPRD, Lit-BM-17, SPIKE, Wang; PMID 23071566, 17139261]
PINK1 (Serine/threonine-protein kinase PINK1, mitochondrial) activates [this gene product] [REACH, RLIMS-P, SIGNOR, Sparser; PMID 29033320, 31225443]
PPP1CB (Serine/threonine-protein phosphatase PP1-beta catalytic subunit) inhibits [this gene product] [DEPOD, SIGNOR; PMID 15178317, 16501611]
PRKAA1 (5'-AMP-activated protein kinase catalytic subunit alpha-1) activates [this gene product] [HPRD, PhosphoSite, SIGNOR, Sparser, iPTMnet, phosphoELM; PMID 15866171, 28797070]
RB1CC1 (RB1-inducible coiled-coil protein 1) activates [this gene product] [ARN, HINT, InnateDB; PMID 16061648, 21775823]
RFFL (E3 ubiquitin-protein ligase rififylin) acts on [this gene product] [BioGRID, Sparser; PMID 17121812, 26673821]
ROCK1 (Rho-associated protein kinase 1) acts on [this gene product] [REACH, RLIMS-P, Sparser, iPTMnet; PMID 28131915, 33297931]
SIN3B (Paired amphipathic helix protein Sin3b) inhibits [this gene product] [Lit-BM-17, SIGNOR; PMID 22028823, 26181367]
SRC (Proto-oncogene tyrosine-protein kinase Src) inhibits [this gene product] [PhosphoSite, RLIMS-P, SIGNOR; PMID 24196445, 25071020]
VHL (von Hippel-Lindau disease tumor suppressor) activates [this gene product] [REACH, SIGNOR; PMID 23843721, 16678111]
VRK2 (Serine/threonine-protein kinase VRK2) acts on [this gene product] [HPRD, PhosphoSite, REACH, iPTMnet, phosphoELM; PMID 16704422, 22876139]
ZNF420 (Zinc finger protein 420) inhibits [this gene product] [HINT, SPIKE, Wang; PMID 19377469, 20713054]
ACTA1+ACTL6A+ALKBH3+BRD2+BRD8+DMAP1+EP400+EPC1+ING3+KAT5+MORF4L1+MRGBP+RUVBL1+RUVBL2+TRRAP+VPS72+YEATS4 complex activates [this gene product] [SPIKE; PMID 18784729]
ACTL6A+ARID1A+ARID1B+ARID2+SMARCA4+SMARCB1+SMARCC1+SMARCC2+SMARCD1+SMARCE1 complex activates [this gene product] [SIGNOR; PMID 11950834]
ALK (ALK tyrosine kinase receptor) inhibits [this gene product] [PhosphoPoint, SPIKE, Wang; PMID 17145710]
ANKRD11 (Ankyrin repeat domain-containing protein 11) activates [this gene product] [SIGNOR, Wang; PMID 18840648]
ARMC10 (Armadillo repeat-containing protein 10) inhibits [this gene product] [SIGNOR; PMID 17904127]
BAD (Bcl2-associated agonist of cell death) activates [this gene product] [SIGNOR; PMID 17000778]
BCKDHB (2-oxoisovalerate dehydrogenase subunit beta, mitochondrial) inhibits [this gene product] [SPIKE, Wang; PMID 14527689]
BCL6 (B-cell lymphoma 6 protein) inhibits [this gene product] [SPIKE, Wang; PMID 15577913]
BTK (Tyrosine-protein kinase BTK) acts on [this gene product] [HPRD, PhosphoSite; PMID 15355990]
BUB1 (Mitotic checkpoint serine/threonine-protein kinase BUB1) activates [this gene product] [Sparser, Wang; PMID 22852086]
CABLES2 (CDK5 and ABL1 enzyme substrate 2) activates [this gene product] [HPRD, Wang; PMID 14637168]
CAPN1 (Calpain-1 catalytic subunit) acts on [this gene product] [HPRD, HPRD-phos; PMID 12432277]
CD40LG (CD40 ligand) activates [this gene product] [HPRD, Wang; PMID 12011072]
CDK16 (Cyclin-dependent kinase 16) inhibits [this gene product] [HPRD, PhosphoSite, REACH, RLIMS-P, SIGNOR, Sparser, phosphoELM; PMID 29344296]
CDK5+CDK5R1 complex activates [this gene product] [SIGNOR; PMID 12064478]
CDKN2AIP (CDKN2A-interacting protein) activates [this gene product] [SIGNOR; PMID 16803988]
CDKN2A+MDM2 complex activates [this gene product] [SPIKE; PMID 16915296]
CDKN2A+MDM2 complex activates [this gene product] [SPIKE; PMID 16915296]
CDS1 (Phosphatidate cytidylyltransferase 1) activates [this gene product] [KEGG, RLIMS-P; PMID 10673500]
CSNK2A1+CSNK2B complex activates [this gene product] [SPIKE; PMID 15951851]
CUL1+RBX1+SKP1 complex inhibits [this gene product] [SIGNOR; PMID 26868148]
CUL4A+DDB1+DDB2+RBX1 complex inhibits [this gene product] [SPIKE; PMID 19923893]
DAPK3 (Death-associated protein kinase 3) activates [this gene product] [HPRD, PhosphoSite, SIGNOR, iPTMnet, phosphoELM; PMID 17339337]
EHMT2 (Histone-lysine N-methyltransferase EHMT2) acts on [this gene product] [dbPTM; PMID 20118233]
EP300+JMY complex activates [this gene product] [SPIKE; PMID 10518217]
FBXO22 (F-box only protein 22) inhibits [this gene product] [SIGNOR; PMID 26868148]
GMPS (GMP synthase [glutamine-hydrolyzing]) activates [this gene product] [SIGNOR; PMID 24462112]
GTSE1 (G2 and S phase-expressed protein 1) inhibits [this gene product] [SPIKE; PMID 12750368]
HOXA5 (Homeobox protein Hox-A5) activates [this gene product] [SPIKE; PMID 19918835]
HSPA1B (Heat shock 70 kDa protein 1B) inhibits [this gene product] [MPPI, Wang; PMID 8729618]
HTATIP2 (Protein HTATIP2) activates [this gene product] [SPIKE; PMID 18519672]
ING2 (Inhibitor of growth protein 2) activates [this gene product] [SPIKE, Wang; PMID 16782091]
KAT6A+KAT6B complex activates [this gene product] [SIGNOR; PMID 23431171]
MAML1 (Mastermind-like protein 1) activates [this gene product] [SIGNOR; PMID 18758483]
MAP2K4 (Dual specificity mitogen-activated protein kinase kinase 4) acts on [this gene product] [RLIMS-P, iPTMnet; PMID 22730327]
MKRN1 (E3 ubiquitin-protein ligase makorin-1) inhibits [this gene product] [IntAct, SIGNOR, iPTMnet; PMID 19536131]
MSX1 (Homeobox protein MSX-1) activates [this gene product] [HPRD, InnateDB, Wang; PMID 15705871]
MYC (Myc proto-oncogene protein) activates [this gene product] [REACH, Wang; PMID 12902982]
NAT10 (RNA cytidine acetyltransferase) activates [this gene product] [SIGNOR; PMID 26882543]
NFKB1 (Nuclear factor NF-kappa-B p105 subunit) activates [this gene product] [ACSN, Wang; PMID 8051093]
NOLC1 (Nucleolar and coiled-body phosphoprotein 1) activates [this gene product] [SPIKE; PMID 19541936]
NUAK1 (NUAK family SNF1-like kinase 1) activates [this gene product] [HPRD, PhosphoSite, SIGNOR, iPTMnet, phosphoELM; PMID 21317932]
PAK4 (Serine/threonine-protein kinase PAK 4) activates [this gene product] [PhosphoSite, REACH, RLIMS-P, Sparser, Wang, iPTMnet; PMID 27496712]
PIK3R3 (Phosphatidylinositol 3-kinase regulatory subunit gamma) activates [this gene product] [IntAct, SIGNOR; PMID 32606738]
PLAGL1 (Zinc finger protein PLAGL1) activates [this gene product] [HPRD, Wang; PMID 11360197]
PPP1R13B (Apoptosis-stimulating of p53 protein 1) activates [this gene product] [SPIKE; PMID 16139958]
PRKAA1+PRKAA2+PRKAB1+PRKAB2+PRKAG1+PRKAG2+PRKAG3 complex activates [this gene product] [SIGNOR, SPIKE; PMID 15866171]
PRKAG2 (5'-AMP-activated protein kinase subunit gamma-2) acts on [this gene product] [SIGNOR; PMID 15866171]
RFWD3 (E3 ubiquitin-protein ligase RFWD3) activates [this gene product] [DIP, IntAct, SIGNOR; PMID 20173098]
RNF38 (E3 ubiquitin-protein ligase RNF38) inhibits [this gene product] [SIGNOR; PMID 23973461]
RNF43 (E3 ubiquitin-protein ligase RNF43) inhibits [this gene product] [SIGNOR; PMID 25996295]
RPS6KB1 (Ribosomal protein S6 kinase beta-1) acts on [this gene product] [REACH, RLIMS-P, Sparser, iPTMnet; PMID 25429619]
SIK1 (Serine/threonine-protein kinase SIK1) activates [this gene product] [NCI-PID, Wang, iPTMnet; PMID 19622832]
SIRT7 (NAD-dependent protein deacetylase sirtuin-7) inhibits [this gene product] [SIGNOR; PMID 18239138]
SLK (STE20-like serine/threonine-protein kinase) activates [this gene product] [SIGNOR, Sparser; PMID 19640899]
SNCB (Beta-synuclein) inhibits [this gene product] [SPIKE; PMID 12867415]
SSBP1 (Single-stranded DNA-binding protein, mitochondrial) activates [this gene product] [SPIKE; PMID 19066201]
STK17A (Serine/threonine-protein kinase 17A) activates [this gene product] [HPRD, PhosphoSite, SIGNOR, iPTMnet, phosphoELM; PMID 17339337]
TFAP2B (Transcription factor AP-2-beta) activates [this gene product] [SIGNOR; PMID 21556774]
TGFB1 (Transforming growth factor beta-1 proprotein) activates [this gene product] [REACH, Sparser, Wang; PMID 24613410]
TRAF6 (TNF receptor-associated factor 6) activates [this gene product] [SIGNOR, Wang; PMID 27818144]
TRIM24 (Transcription intermediary factor 1-alpha) inhibits [this gene product] [SIGNOR; PMID 19844164]
TRIM39 (E3 ubiquitin-protein ligase TRIM39) inhibits [this gene product] [SIGNOR; PMID 23213260]
TRIM71 (E3 ubiquitin-protein ligase TRIM71) inhibits [this gene product] [SIGNOR; PMID 28430184]
WWP1 (NEDD4-like E3 ubiquitin-protein ligase WWP1) activates [this gene product] [SIGNOR; PMID 16924229]
Signalling regulators without a cited paper, each inhibits [this gene product]: ABCB1, ATF1, BAG1, CABIN1, CDCA8, EAF2, ECT2, FGF2, FOS, GLI1, IGFBP2, MXD1, NLRC4, NOTCH1, PSMD10, PTP4A1, PTP4A3, RAD23A, REEP5, RPA4, S100A9, SKP2, STK40, TREX1, TRRAP, UBE4A [Wang]; ABCC1, AKT3 [KEGG]
Signalling regulators without a cited paper, each activates [this gene product]: BACE2, BDNF, BMP4, CCNE1, CD40, CD44, CDKN3, CEP43, DDB1, DEK, DLAT, DNAJA3, EIF5A, FAS, FLI1, FLII, GH1, HECW1, IFRD1, IRF1, IRF3, LATS2, LTB, MAX, MORC3, NF1, NGFR, ORC1, PLA2G6, PRG2, PRKN, PRMT5, PSEN1, PTK2B, RAC1, RPL23, SORT1, SOX4, SPAG5, TGM1, TOPBP1, TRIM28, TTC5, UIMC1, XIAP, YEATS4, ZNF274 [Wang]; CASP10, TRAF2 [Cui2007, Wang]; CASP8, EPHB2, ETV6, PAG1, SFRP1, SLC33A1, TRIM29 [KEGG]; SOD1 [SPIKE]
Signalling regulators without a cited paper, each acts on [this gene product]: CDK10, CDK11B, CDK12, CDK13, CDK17, CDK18, CDK19, CDK20, CDK3, CDK4, CDK6, CDK8, MAPK15, MAPK4, MAPK6, MAPK7, NLK, TTBK1, TTBK2, VRK3 [HPRD, PhosphoSite, phosphoELM]; CHEK2 [iPTMnet]; PRKACA [HPRD, PhosphoSite, iPTMnet, phosphoELM]
[this gene product] ([this gene product]) induces transcription of [this gene product] [DoRothEA-reviews, ExTRI, FANTOM4, HTRI, HTRIdb, JASPAR, NTNU.Curated, ReMap, RegNetwork, TFactS, TRED, TRRUST, DoRothEA confidence A; PMID 10072388, 10082513, 10082525, 10097112, 10101797, 10206959, 10207030, 10207051, 10208414, 10213232, 10233872, 10340750, 10400708, 10505791, 10516715, 10557083, 10559267, 10602486, 10602522, 10606233, 10606650, 10698502, 10747965, 10753945, 10890910, 10969820, 10980602, 10990460, 11007955, 11032029, 11072234, 11127813, 11158615, 11169742, 11175333, 11259619, 11313982, 11375890, 11375983, 11382762, 11382926, 11423978, 11429705, 11481488, 11557753, 11591730, 11675005, 11714700, 11781835, 11791186, 11798189, 11807984, 11852084, 11871818, 12024039, 12080472, 12164786, 12170778, 12217864, 12372430, 12374798, 12402042, 12431761, 12433990, 12444079, 12692266, 12748190, 12750563, 12824528, 12918060, 12925527, 12942774, 12944915, 14520699, 14610316, 1465435, 14710355, 14712090, 14722112, 14743206, 14985507, 14990988, 15019163, 15024021, 15044452, 15077179, 15153330, 15242522, 15289308, 15489892, 15496412, 15509808, 15540784, 15548589, 15574328, 15734740, 15798209, 15860260, 15908423, 16107692, 16158047, 16230375, 16244670, 16301995, 16343438, 16462765, 16479015, 16492744, 16557594, 16636674, 16642213, 16738310, 16828711, 16849542, 16855375, 16929179, 16990849, 17072342, 17186020, 17245118, 17264218, 17317671, 17344317, 17377493, 17442733, 17513613, 17533371, 17555406, 17569660, 17634135, 17685229, 17762884, 17805299, 17845721, 17878219, 17909016, 17942917, 17942928, 17993233, 18022393, 18053811, 18303029, 18336191, 18374905, 18377871, 18419600, 18505928, 18555750, 18556654, 18632613, 18698017, 18922183, 19015127, 19037090, 19075931, 19086036, 19107228, 19124064, 19135161, 19147532, 19204115, 19229245, 19244234, 19357269, 19465063, 19558368, 19580521, 19602589, 19638633, 19718706, 19776115, 19776742, 19837670, 19882681, 19930465, 20093361, 20124454, 20139776, 20167600, 20185821, 20190809, 20197393, 20198350, 20225156, 20331637, 20428765, 20505327, 20569441, 20576604, 20588255, 20607720, 20647772, 20659896, 20689555, 20797428, 20805247, 20886113, 21042410, 21042757, 21071137, 21285512, 21348943, 21552926, 21556530, 21617703, 21655924, 21862876, 21887328, 21914463, 21924287, 21941086, 22032922, 22074401, 22075982, 22178888, 22203497, 22266186, 22266808, 22266868, 22391568, 22427654, 22445862, 22498492, 22532570, 22576012, 22611192, 22777360, 22787161, 22796152, 22805162, 22862424, 23035104, 23100276, 23148227, 23165212, 23178494, 23291986, 23967302, 23982177, 23995788, 24040083, 24134839, 24183724, 24231352, 24330748, 24333671, 24696455, 24737129, 24788519, 24799195, 24802395, 7478511, 7494329, 7556087, 7623839, 7651818, 7684498, 7700629, 7824283, 7969121, 7995520, 8051093, 8090749, 8117626, 8242752, 8247532, 8247545, 8299938, 8382357, 8388491, 8405994, 8514746, 8521821, 8570655, 8630996, 8645424, 8647846, 8695156, 8756654, 8892752, 8892753, 8932384, 9105415, 9191059, 9242687, 9268733, 9315650, 9343394, 9449526, 9649502, 9677410, 9707425, 9724739, 9774662, 9839551, 9841917, 9844738, 9858609, 9890939, 9926927]

Intercellular roles and location: intracellular, ligand
SIGNOR pathways: Acute Myeloid Leukemia; Cell cycle: G1/S phase transition; Cell cycle: G2/M phase transition; Colorectal Carcinoma; EBV infection; GPCR_CRC; Glycolysis and Gluconeogenesis; Luminal Breast Cancer; Malignant Melanoma; Mitochondrial Control of Apoptosis; Non-small-cell lung cancer (NSCLC); P38 Signaling; Pancreatic ductal adenocarcinoma (PDA); Pentose phosphate pathway; Prostate Cancer
NetPath pathways: Androgen receptor (AR); Epidermal growth factor receptor (EGFR); Ghrelin; Notch; Oncostatin-M (OSM); Transforming growth factor beta (TGF-beta) receptor; Tumor necrosis factor (TNF) alpha
SignaLink pathways: Notch; Receptor tyrosine kinase; TNF pathway

Target: TP53 (part 2 of 4)
Identifier: P04637
Protein name: Cellular tumor antigen p53